Acetylated-Alginate (cpd36692) in ModelSEED biochemistry

formula C34H39O33R2, charge -5; SMILES *O[C@@H]1O[C@@H](C(=O)[O-])[C@@H](O[C@@H]2O[C@H](C(=O)[O-])[C@@H](O[C@@H]3O[C@@H](C(=O)[O-])[C@@H](O[C@@H]4O[C@H](C(=O)[O-])[C@@H](O[C@@H]5O[C@@H](C(=O)[O-])[C@@H](O*)[C@H](O)[C@@H]5O)[C@H](O)[C@@H]4OC(C)=O)[C@H](O)[C@@H]3O)[C@H](OC(C)=O)[C@@H]2O)[C@H](O)[C@@H]1O

Synonyms: acetylated alginate; acetylated alginic acid; bacterial alginate

MetaCyc Acetylated-Alginate

Formed in:
- Acetylated-Alginate [inside] <=> Acetylated-Alginate [outside] (rxn47002)
- Acetic ester + ALGINATE <=> Acetylated-Alginate (rxn48137)